A KEGG ortholog group

[Pathways]
Aminoacyl-tRNA biosynthesis (map00970)
Integrated stress response (ISR) signaling pathway (map04156)

[Functional classification]
KEGG Orthology (KO) > Brite Hierarchies > RNA family > Non-coding RNAs
Non-coding RNAs > Transfer RNA

This ortholog is tRNA Met.
KEGG ortholog K14230
Symbol: tRNA-Met

[Genes in model organisms]
Homo sapiens (human): TRX-CAT1-1, TRX-CAT1-4, TRM-CAT7-1, TRX-CAT1-3, TRM-CAT3-2, TRM-CAT2-1, TRM-CAT1-1, TRM-CAT3-1, TRM-CAT6-1, TRX-CAT1-8, TRX-CAT1-6, TRM-CAT5-1, TRX-CAT1-7, TRX-CAT1-5, TRM-CAT4-2, TRM-CAT4-1, TRM-CAT5-2, TRM-CAT4-3, MT-TM, TRX-CAT1-2
Mus musculus (house mouse): mt-Tm
Drosophila melanogaster (fruit fly): trnM
Caenorhabditis elegans (nematode): C01C4.5, C02F12.t1, C03F11.t1, C14B9.14, C14B9.t1, C16D9.14, C16D9.t3, C25F6.t1, C25F6.t2, C25F6.t3, F22F1.6, F27E11.t1, F38E9.7, T28F2.t1, Y22D7AL.17
Saccharomyces cerevisiae (budding yeast): YNCC0008W, EMT1, IMT4, EMT5, EMT3, IMT3, EMT4, IMT1, EMT2, IMT2, tM(CAU)Q1, tM(CAU)Q2
Arabidopsis thaliana (thale cress): AT1G04720, AT1G11010, AT1G22320, AT1G32620, AT1G42120, AT1G69000, AT1G78250, AT2G07755, AT2G07758, AT2G07794, AT2G23020, AT2G23650, AT2G33140, AT2G35220, AT3G07055, AT3G55735, AT3G55795, AT4G31695, AT5G41675, AT5G48835, AT5G54865, AT5G57885, AT5G65305, AT5G67455, trnfM, trnM, trnI, trnM(CAT), trnfM(CAT), tRNAI(CAT)
Escherichia coli K-12 MG1655: metU, metT, ileY, metZ, metW, metV, ileX, metY
Bacillus subtilis subsp. subtilis 168: trnSL-Met1, trnE-Met, trnD-Met, trnB-Met1, trnB-Met3, trnB-Met2
Rattus norvegicus (rat): Trnm
Danio rerio (zebrafish): mt-tm
Schizosaccharomyces pombe (fission yeast): imt07, SPOM_SPBTRNAMET.05, SPOM_SPBTRNAMET.04, imt06, SPOM_SPATRNAMET.03, SPOM_SPATRNAMET.01, SPOM_SPATRNAMET.02, ScpofMt16, ScpofMt19, ScpofMt34
Oryza sativa japonica (Japanese rice): OrsajCt127, OrsajCt142, OrsajCt146, OrsajCt160, trnM, trnfM, trnI
Mycobacterium tuberculosis H37Rv: metT, metV, metU
Pseudomonas aeruginosa PAO1: PA0574.1, PA0922.1, PA4673.1, PA4746.1
Synechocystis sp. PCC 6803: trnI-CAU
